A lipid-related gene of Rattus norvegicus (LIPID MAPS Proteome Database).

Reactome pathways: Asparagine N-linked glycosylation; Biosynthesis of the N-glycan precursor (dolichol lipid-linked oligosaccharide, LLO) and transfer to a nascent protein; Metabolism of proteins; O-linked glycosylation; O-linked glycosylation of mucins; Post-translational protein modification; Sialic acid metabolism; Synthesis of substrates in N-glycan biosythesis; Termination of O-glycan biosynthesis
GO function: sialyltransferase activity (IEA)
GO process: protein glycosylation (IEA)
GO component: integral component of Golgi membrane (IEA)
Domains: Glycosyl transferase, family 29; Sialyltransferase

Name of this entry: St6galnac2, ST6 (alpha-N-acetyl-neuraminyl-2,3-beta-galactosyl-1,3)-N-acetylgalactosaminide alpha-2,6-sialyltransferase 2 (Rattus norvegicus).